Steroid biosynthesis in Rana dybowskii (Dybovsky's frog) (Korean brown frog)

Class: Lipid metabolism

Member: Steroid 17-alpha-hydroxylase/17,20 lyase, gene CYP17A1, UniProt O57525, EC 1.14.14.19, 1.14.14.32
  a C21-steroid + reduced [NADPH--hemoprotein reductase] + O2 = a 17alpha-hydroxy-C21-steroid + oxidized [NADPH--hemoprotein reductase] + H2O + H(+) [RHEA:65760]
  17alpha-hydroxyprogesterone + reduced [NADPH--hemoprotein reductase] + O2 = androst-4-ene-3,17-dione + acetate + oxidized [NADPH--hemoprotein reductase] + H2O + 2 H(+) [RHEA:14753]
  17alpha-hydroxypregnenolone + reduced [NADPH--hemoprotein reductase] + O2 = 3beta-hydroxyandrost-5-en-17-one + acetate + oxidized [NADPH--hemoprotein reductase] + H2O + 2 H(+) [RHEA:50244]
  Cofactors: heme
  Location: Membrane
  Function: Conversion of pregnenolone and progesterone to their 17-alpha-hydroxylated products and subsequently to dehydroepiandrosterone (DHEA) and androstenedione. Catalyzes both the 17-alpha-hydroxylation and the 17,20-lyase reaction.
